Reaction: a proteinogenic amino acid (MNXM1075) + N-Terminal amino acid (MNXM729030) = Aminopeptidase-Ey-Substrates (MNXM1091375) + H2O (WATER)
Not balanced or not checked.
Compounds:
- a proteinogenic amino acid (MNXM1075; metacycM:Amino-Acids-20), C2H4NO2*, charge 0, SMILES [*][C@H]([NH3+])C(=O)[O-]
- N-Terminal amino acid (MNXM729030; keggC:C01076), C2H3NO*2, charge 0, SMILES [*]C(=O)[C@H]([*])N
- Aminopeptidase-Ey-Substrates (MNXM1091375; seedM:cpd36255), C4H6N2O2*3, charge 1, SMILES [*]C(=O)[C@H]([*])NC(=O)[C@H]([*])[NH3+]
- H2O (WATER; mnx:WATER), H2O, charge 0, SMILES [H]O[H]

The same reaction in each source database:
- ModelSEED: H2O + Aminopeptidase-Ey-Substrates = N-Terminal amino acid + Amino-Acids-20

Names: aminopeptidase Ey
EC numbers: 3.4.11.20 (aminopeptidase Ey)
Source identifiers: ModelSEED rxn45290
MetaNetX MNXR186217
